EGFL7: pathway-derived functional interactions
Reactome functional interaction network. Organism: Homo sapiens.

- EGFL7 is acted on by [expression control] GATA2.